EEPD1: innate immunity interactions
Curated in InnateDB. Organism: Homo sapiens.

APP physically associates with EEPD1 (physical association). protein array, PMID 21832049